HSD11B2: pathway-derived functional interactions
Reactome functional interaction network. Organism: Homo sapiens.

HSD11B2 is acted on by [expression control] EGR1, NFIC, NFKB1.